LacR regulon
Streptococcus mitis B6, RegPrecise 3

Biological process: Lactose utilization; Galactose utilization
Effector: D-galactose-6-phosphate
Regulator family: DeoR
Regulator locus tag: smi_1041
Regulog: LacR - Streptococcaceae
Regulator type: Transcription factor
Regulation mode: repressor
Size: 9 genes in 3 operons
Method: comparative genomics reconstruction; positions are relative to the first gene's start codon

Regulated operons:
Operon lacA-lacB-lacC-lacD
  Site: AAAACACAA-(1)-AACAAACAT at -281 (score 8.1)
  lacA (smi_1026): Galactose-6-phosphate isomerase, LacA subunit (EC 5.3.1.26)
  lacB (smi_1027): Galactose-6-phosphate isomerase, LacB subunit (EC 5.3.1.26)
  lacC (smi_1028): Tagatose-6-phosphate kinase (EC 2.7.1.144)
  lacD (smi_1029): Tagatose 1,6-diphosphate aldolase (EC 4.1.2.40)
Operon gatA-gatB-gatC-lacX
  Site: TATAAATAA-(1)-AATAAACAA at -79 (score 8)
  gatA (smi_1022): Galactose-specific PTS, EIIA component (EC 2.7.1.69)
  gatB (smi_1023): Galactose-specific PTS, EIIB component (EC 2.7.1.69)
  gatC (smi_1024): Galactose-specific PTS, EIIC component (EC 2.7.1.69)
  lacX (smi_1025): Predicted aldose 1-epimerase
Operon lacR
  Site: TTGTTTTCT-(1)-TTGTTTTTT at -76 (score -2.3)
  lacR (smi_1041): Lactose utilization transcriptional regulator LacR, DeoR family
